Changes in metabolite levels in ΔaqpZ cells in comparison with the WT grown for 48 h under photomixotrophic conditions based on metabolite profiling using GC/TOF-MS
Plasma Membrane Aquaporin AqpZ Protein Is Essential for Glucose Metabolism during Photomixotrophic Growth of Synechocystis sp. PCC 6803. Masaro Akai, et al. J Biol Chem. 2011 Jul 15;286(28):25224-25235. PMC3137093, F10

Changes in metabolite levels in ΔaqpZ cells in comparison with the WT grown for 48 h under photomixotrophic conditions based on metabolite profiling using GC/TOF-MS. A, Venn diagram of annotated metabolites that showed significant interaction effects with duration of culture, accumulated glycogen, and cell diameter. The corresponding box plots data sets are shown in supplemental Figs. S3–S5. B, diagram depicting key steps in glycolysis, the pentose phosphate pathway, the TCA cycle, and related pathways. Increase or decrease of metabolites in the ΔaqpZ mutant compared with the wild type is shown as upward or downward arrows, respectively. The data were derived from the data set shown in supplemental Fig. S2. 3PGA, 3-phosphoglycerate; PEP, phosphoenolpyruvate; Fru6P, fructose 6-phosphate; Glc6P, glucose 6-phosphate; GABA, γ-aminobutyric acid.
